MNXR188271: Inosine exchange

Reaction: inosine [side 1] = inosine [side 2]
Mass and charge balanced. Transport between compartments.

The same reaction in each source database:
- BiGG EX_ins_e (Inosine exchange): Inosine [model boundary] = Inosine [extracellular]
- BiGG INSt (Inosine transport (diffusion)): Inosine [cytosol] = Inosine [extracellular]
- BiGG INStex (Inosine transport via diffusion (extracellular to periplasm)): Inosine [periplasm] = Inosine [extracellular]
- BiGG INStl (Inosine facilated transport from lysosome): Inosine [cytosol] = Inosine [lysosome]
- BiGG INStm (Inosine facilated transport in mitochondria): Inosine [mitochondrion] = Inosine [cytosol]
- Rhea 75375: inosine(in) = inosine(out)
- SABIO-RK 14421: Inosine [inside] <=> Inosine [outside]
- ModelSEED rxn08754 (inosine transport via diffusion (extracellular to periplasm); INStex; inosine transport via diffusion): Inosine [inside] = Inosine [outside]
- ModelSEED rxn29210 (TRANS-RXNAVI-26458.ce.brachyexp.INOSINE_INOSINE; inosine transport via diffusion): Inosine [outside] = Inosine [inside]
- VMH INSt: Inosine [extracellular] => Inosine [cytosol]
- VMH INStex: Inosine [extracellular] => Inosine [periplasm]
- VMH INStl: Inosine [lysosome] => Inosine [cytosol]
- VMH INStm: Inosine [cytosol] => Inosine [mitochondrion]
- VMH INStpp: Inosine [periplasm] => Inosine [cytosol]
